protein O-[N-acetyl]-glucosylation

Organisms with evidence: Homo sapiens
Source: MetaCyc
The source copy stores no step order; order and directions below are inferred from shared metabolites.

Steps:
1. an N-acetyl-β-D-glucosaminyl-[glycoprotein] + H2O => N-acetyl-D-glucosamine + a [protein] Ser/Thr (EC 3.2.1.169; RXN-15215)
   enzyme: [protein]-3-O-(N-acetyl-D-glucosaminyl)-L-serine/L-threonine O-N-acetyl-alpha-D-glucosaminase [Homo sapiens], encoded by MGEA5 (O60502)
   follows step 2
2. UDP-N-acetyl-α-D-glucosamine + a [protein] Ser/Thr => UDP + an N-acetyl-β-D-glucosaminyl-[glycoprotein] + H+ (EC 2.4.1.255; RXN-15205)
   enzyme: UDP-N-acetylglucosamine:glycoprotein beta-N-acetylglucosaminyltransferase [Homo sapiens], encoded by OGT (O15294)

Genes (2): MGEA5, OGT

Identifier: PWY-7437
Pathway class: Protein Glycosylation
Expected taxonomic range: Eukaryota
